Protein: INPP5D (inositol polyphosphate-5-phosphatase D)
Species: Homo sapiens
Database: PhosphoSitePlus regulatory sites
Protein type: EC 3.1.3.86; Motility/polarity/chemotaxis; Phosphatase, lipid
UniProt: Q92835

Modified sites with a known effect (7):
- S27 phosphorylation: SRTGKDGsFLVRASE | domain SH2 | function: protein degradation | process: carcinogenesis, induced; cell growth, induced | PMID 31377397
- S33 phosphorylation: GSFLVRAsESISRAY | domain SH2 | function: protein stabilization | process: carcinogenesis, induced; cell growth, induced | PMID 31377397
- Y864 phosphorylation: GKTREKLyDFVKTER | function: intracellular localization | note: nucleocytoplasmic shuttling (A mutants show accumulation in nucleus) | PMID 29852247
- Y865 phosphorylation: GKTREKLyDFVKTER | function: molecular association, regulation | protein binding: SH2D1B (effect not reported) | PMID 23322602
- Y914 phosphorylation: TEIINPNyMGVGPFG | function: intracellular localization | note: nucleocytoplasmic shuttling (A mutants show accumulation in nucleus) | PMID 29852247
- S933 phosphorylation: LHVKQTLsPDQQPTA | function: intracellular localization | note: nucleocytoplasmic shuttling (A mutant reduced accumulation in nucleus) | PMID 29852247
- Y1021 phosphorylation: EMFENPLyGSLSSFP | function: intracellular localization | note: nucleocytoplasmic shuttling (A mutants show accumulation in nucleus) | PMID 29852247
